EC 2.7.1.145: deoxynucleoside kinase (BRENDA) (part 1 of 4)
Reaction: ATP + 2'-deoxynucleoside = ADP + 2'-deoxynucleoside 5'-phosphate
Class: Transferases > Transferring phosphorus-containing groups > Phosphotransferases with an alcohol group as acceptor
Synonyms: AGCK, D. melanogaster deoxynucleoside kinase, deoxyribonucleoside kinase, deoxyribonucleoside kinase , deoxyribonucleoside phosphotransferase, Dm-dNK, DmdNK, dNK, kinase (phosphorylating), deoxynucleoside, More, ms-dNK, multifunctional deoxynucleoside kinase, multispecific deoxynucleoside kinase, multisubstrate deoxyribonucleoside kinase, nucleoside triphosphate: deoxyribonucleoside 5'-phosphotransferase, pyrimidine deoxyribonucleoside kinase, Xen-PyK
BRENDA pathways: purine metabolism; pyrimidine metabolism
KEGG pathways: Drug metabolism - other enzymes; Purine metabolism; Pyrimidine metabolism
MetaCyc pathways: adenine and adenosine salvage V; adenine and adenosine salvage VI; guanine and guanosine salvage III; nucleoside and nucleotide degradation (archaea); purine deoxyribonucleosides salvage; pyrimidine deoxyribonucleosides salvage; pyrimidine ribonucleosides salvage I

Protein in Drosophila melanogaster: S-2 [Munch-Petersen 1998a, Munch-Petersen 1998b]; dnk (Q9XZT6) [Johansson 1999, Munch-Petersen 2000, Mikkelsen 2003, Piskur 2004, Johansson 2001, Mikkelsen 2008, Knecht 2009, Fatima 2019, Sun 2018, Chen 2017]; studied in [Balzarini 2000, Knecht 2000, Zheng 2001, Krawiec 2003a, Knecht 2002a, Solaroli 2003, Welin 2005, Knecht 2002b, Krawiec 2003b, Solaroli 2004, Jordheim 2006, Legent 2006, Egeblad-Welin 2007, Knecht 2007, Gerth 2007, Solaroli 2007, Kamiya 2006, Betham 2010, Ito 2010, Zhao 2020]; dnk (Q9XZT6) (dNK is the only deoxyriconucleoside kinase in the fruitfly) [Eriksson 2002]; dnk (Q9XZT6) (gene dnk) [Serra 2014, Kamiya 2016, Slot Christiansen 2015, Jiang 2015]
Reaction and mechanism in Drosophila melanogaster: ATP + a 2'-deoxyribonucleoside = ADP + a 2'-deoxyribonucleoside 5'-phosphate (compulsory ordered steady-state reaction mechanism with formation of a ternary complex with the phosphate donor and acceptor) [Munch-Petersen 1998b]; ATP + a 2'-deoxyribonucleoside = ADP + a 2'-deoxyribonucleoside 5'-phosphate (straight forward hyperbolic kinetic reaction mechanism following a compulsory ordered steady-state reaction mechanism with formation of a ternary complex, substrate interactions) [Eriksson 2002]; ATP + a 2'-deoxyribonucleoside = ADP + a 2'-deoxyribonucleoside 5'-phosphate (substrate binding and interactions) [Johansson 2001]
Natural substrates and products in Drosophila melanogaster: thymidine + ATP -> thymidine 5'-phosphate + ADP [Balzarini 2000]; ATP + 2'-deoxynucleoside => ADP + 2'-deoxynucleoside 5'-phosphate [Krawiec 2003a]; ATP + 2'-deoxyadenosine -> ADP + 2'-deoxyadenosine 5'-phosphate [Mikkelsen 2003, Eriksson 2002, Welin 2005, Slot Christiansen 2015]; ATP + 2'-deoxycytidine -> ADP + 2'-deoxycytidine 5'-phosphate [Mikkelsen 2003, Eriksson 2002, Welin 2005, Slot Christiansen 2015]; ATP + 2'-deoxyguanosine -> ADP + 2'-deoxyguanosine 5'-phosphate [Mikkelsen 2003, Eriksson 2002, Welin 2005, Slot Christiansen 2015]; ATP + 2'-deoxythymidine -> ADP + 2'-deoxythymidine 5'-phosphate [Mikkelsen 2003, Eriksson 2002, Welin 2005, Slot Christiansen 2015]; enzyme evolution by gene duplication of a progenitor kinase [Knecht 2002a]; enzyme shows broad substrate specificity, this enzyme specificity-type is the earliest in evolution probably encoded by the so-called dCK/dGK/TK2-like gene, several duplications of the progenitor gene are the reason for evolutionary occurring of nucleoside kinases with strict substrate specificities in other organism, phylogenetic tree, insects lost all but 1 nucleotide kinase, overview [Piskur 2004]; dNK plays a role in cell proliferation in physiological conditions [Legent 2006]; ATP + 2'-deoxyribonucleoside -> ADP + 2'-deoxyribonucleoside 5'-phosphate [Serra 2014, Kamiya 2016, Slot Christiansen 2015, Jiang 2015]; the multisubstrate kinase from Drosophila prefers pyrimidines [Slot Christiansen 2015]; ATP + a 2'-deoxyribonucleoside -> ADP + a 2'-deoxyribonucleoside 5'-phosphate [Fatima 2019, Sun 2018, Zhao 2020, Chen 2017]
Substrates and products in Drosophila melanogaster: 1-beta-D-arabinofuranosylcytosine + ATP -> 1-beta-D-arabinofuranosylcytosine 5'-phosphate + ADP (50% of the activity with thymidine and 2'-deoxycytidine) [Munch-Petersen 1998a]; 1-beta-D-arabinofuranosylthymine + ATP -> 1-beta-D-arabinofuranosylthymine 5'-phosphate + ADP (15% of the activity with thymidine and 2'-deoxycytidine) [Munch-Petersen 1998a, Munch-Petersen 1998b]; 2'-deoxyadenosine + ATP -> 2'-deoxyadenosine 5'-phosphate + ADP (15% of the activity with thymidine and 2'-deoxycytidine) [Munch-Petersen 1998a]; 2'-deoxycytidine + ATP -> 2'-deoxycytidine 5'-phosphate + ADP [Munch-Petersen 1998a, Munch-Petersen 1998b, Johansson 1999, Knecht 2000, Egeblad-Welin 2007, Gerth 2007]; 2'-deoxyguanosine + ATP -> 2'-deoxyguanosine 5'-phosphate + ADP (4% of the activity with thymidine and 2'-deoxycytidine) [Munch-Petersen 1998a]; 3'-azidothymidine + ATP -> 3'-azidothymidine 5'-phosphate + ADP (0.3% of the activity with thymidine and 2'-deoxycytidine) [Munch-Petersen 1998a]; no activity with acyclovir [Munch-Petersen 1998a, Munch-Petersen 1998b]; no activity with TMP [Munch-Petersen 1998a, Johansson 1999]; CTP has the same phosphotransfer capability as ATP [Munch-Petersen 1998a]; thymidine + ATP -> thymidine 5'-phosphate + ADP [Munch-Petersen 1998a, Munch-Petersen 1998b, Johansson 1999, Munch-Petersen 2000, Knecht 2000]; 1-beta-D-arabinofuranosylcytosine + ATP -> 1-beta-D-arabinofuranosylcytosine 5'-phosphate + ADP (10% of the activity with thymidine and 2'-deoxycytidine) [Munch-Petersen 1998b]; 2',3'-dideoxycytidine + ATP -> 2',3'-dideoxycytidine 5'-phosphate + ADP (0.02% of the activity with thymidine and 2'-deoxycytidine) [Munch-Petersen 1998b]; 2'-deoxyadenosine + ATP -> 2'-deoxyadenosine 5'-phosphate + ADP (5% of the activity with thymidine and 2'-deoxycytidine) [Munch-Petersen 1998b]; 2'-deoxycytidine + CTP -> 2'-deoxycytidine 5'-phosphate + CDP [Munch-Petersen 1998b]; 2'-deoxyguanosine + ATP -> 2'-deoxyguanosine 5'-phosphate + ADP (1% of the activity with thymidine and 2'-deoxycytidine) [Munch-Petersen 1998b]; 2'-deoxyuridine + ATP -> 2'-deoxyuridine 5'-phosphate + ADP (90% of the activity with thymidine and 2'-deoxycytidine) [Munch-Petersen 1998b]; 3'-azidothymidine + ATP -> 3'-azidothymidine 5'-phosphate + ADP (0.5% of the activity with thymidine and 2'-deoxycytidine) [Munch-Petersen 1998b]; 3'-fluoro-2',3'-dideoxythymidine + ATP -> 3'-fluoro-2',3'-dideoxythymidine 5'-phosphate + ADP (0.03% of the activity with thymidine and 2'-deoxycytidine) [Munch-Petersen 1998b]
Substrates and products in Drosophila melanogaster: 5-fluoro-2'-deoxyuridine + ATP -> 5-fluoro-2'-deoxyuridine 5'-phosphate + ADP (activity is 10% higher than with thymidine and 2'-deoxycytidine) [Munch-Petersen 1998b]; activity with CTP is 110% of the activity ATP [Munch-Petersen 1998b]; no activity with dTMP [Munch-Petersen 1998b]; thymidine + CTP -> thymidine 5'-phosphate + CDP [Munch-Petersen 1998b]; the recombinant enzyme preferentially phosphorylates the pyrimidine nucleosides, but phosphorylation of the purine nucleosidesis also efficiently catalyzed [Johansson 1999]; (E)-5-(2-bromovinyl)-2'-deoxyuridine + ATP -> (E)-5-(2-bromovinyl)-2'-deoxyuridine 5'-phosphate + ADP (54% of the activity with thymidine) [Munch-Petersen 2000, Knecht 2000]; 1-beta-D-arabinofuranosylcytosine + ATP -> 1-beta-D-arabinofuranosylcytosine 5'-phosphate + ADP (58.2% of the activity with thymidine) [Munch-Petersen 2000, Knecht 2000]; 1-beta-D-arabinofuranosylthymine + ATP -> 1-beta-D-arabinofuranosylthymine 5'-phosphate + ADP (53.9% of the activity with thymidine) [Munch-Petersen 2000, Knecht 2000]; 2',3'-dideoxyadenosine + ATP -> 2',3'-dideoxyadenosine 5'-phosphate + ADP (0.9% of the activity with thymidine) [Munch-Petersen 2000, Knecht 2000]; 2',3'-dideoxycytidine + ATP -> 2',3'-dideoxycytidine 5'-phosphate + ADP (11.1% of the activity with thymidine) [Munch-Petersen 2000]; 2',3'-dideoxythymidine + ATP -> 2',3'-dideoxythymidine 5'-phosphate + ADP (4.44% of the activity with thymidine) [Munch-Petersen 2000]; 2'-deoxyadenosine + ATP -> 2'-deoxyadenosine 5'-phosphate + ADP (96% of the activity with thymidine) [Munch-Petersen 2000]; 2'-deoxycytidine + ATP -> 2'-deoxycytidine 5'-phosphate + ADP (134% of the activity with thymidine) [Munch-Petersen 2000]; 2'-deoxyguanosine + ATP -> 2'-deoxyguanosine 5'-phosphate + ADP (53% of the activity with thymidine) [Munch-Petersen 2000]; 2'-deoxyuridine + ATP -> 2'-deoxyuridine 5'-phosphate + ADP (113% of the activity with thymidine) [Munch-Petersen 2000, Knecht 2000]; 2-chloro-2'-deoxyadenosine + ATP -> 2-chloro-2'-deoxyadenosine 5'-phosphate + ADP (126% of the activity with thymidine) [Munch-Petersen 2000, Knecht 2000]; 3'-azido-2',3'-dideoxythymidine + ATP -> 3'-azido-2',3'-dideoxythymidine 5'-phosphate + ADP (2% of the activity with thymidine) [Munch-Petersen 2000]; 5-fluoro-2'-deoxyuridine + ATP -> 5-fluoro-2'-deoxyuridine 5'-phosphate + ADP (92% of the activity with thymidine) [Munch-Petersen 2000, Knecht 2000]; adenosine + ATP -> adenosine 5'-phosphate + ADP (0.82% of the activity with thymidine) [Munch-Petersen 2000, Knecht 2000]
Substrates and products in Drosophila melanogaster: cytidine + ATP -> cytidine 5'-phosphate + ADP (16% of the activity with thymidine) [Munch-Petersen 2000, Knecht 2000]; guanosine + ATP -> guanosine 5'-phosphate + ADP (1.18% of the activity with thymidine) [Munch-Petersen 2000, Knecht 2000]; uridine + ATP -> uridine 5'-phosphate + ADP (6.45% of the activity with thymidine) [Munch-Petersen 2000, Knecht 2000]; (E)-5-(2-bromovinyl)-2'-deoxyuridine + ATP -> (E)-5-(2-bromovinyl)-2'-deoxyuridine 5'-phosphate + ADP [Balzarini 2000]; 2',3'-dideoxycytidine + ATP -> 2',3'-dideoxycytidine 5'-phosphate + ADP [Knecht 2000, Gerth 2007]; 2'-deoxyadenosine + ATP -> 2'-deoxyadenosine 5'-phosphate + ADP [Knecht 2000, Gerth 2007]; 2'-deoxyguanosine + ATP -> 2'-deoxyguanosine 5'-phosphate + ADP [Knecht 2000, Gerth 2007]; 3'-azido-2',3'-dideoxythymidine + ATP -> 3'-azido-2',3'-dideoxythymidine 5'-phosphate + ADP [Knecht 2000]; ATP + 2'-deoxyadenosine -> ADP + 2'-deoxyadenosine 5'-phosphate [Krawiec 2003a, Knecht 2002a, Solaroli 2003, Krawiec 2003b]; ATP + 2'-deoxycytidine -> ADP + 2'-deoxycytidine 5'-phosphate [Krawiec 2003a, Solaroli 2003, Johansson 2001, Krawiec 2003b, Serra 2014, Kamiya 2016, Chen 2017]; no activity with diphosphate, or triphosphate as phosphate donors [Krawiec 2003a]; ATP + 2'-deoxythymidine -> ADP + 2'-deoxythymidine 5'-phosphate (2'-deoxythymidine binding structure at the active site, overview) [Mikkelsen 2003]; ATP + 1-beta-D-arabinofuranosylcytosine -> ADP + 1-beta-D-arabinofuranosylcytosine 5'-phosphate [Eriksson 2002, Solaroli 2003]; ATP + 1-beta-D-arabinofuranosylthymine -> ADP + 1-beta-D-arabinofuranosylthymine 5'-phosphate [Eriksson 2002]; ATP + 2-chloro-2'-deoxyadenosine -> ADP + 2-chloro-2'-deoxyadenosine 5'-phosphate [Eriksson 2002]; ATP + 5-fluoro-2'-deoxyuridine -> ADP + 5-fluoro-2'-deoxyuridine 5'-phosphate [Eriksson 2002]; ATP + E-5-(2-bromovinyl)-2'-deoxyuridine -> ADP + E-5-(2-bromovinyl)-2'-deoxyuridine phosphate [Eriksson 2002, Solaroli 2003]; broad substrate specificity [Eriksson 2002, Solaroli 2004]; ATP + 2'-deoxycytidine -> ADP + 2'-deoxycytidine 5'-phosphate (wild-type enzyme: second-best substrate) [Knecht 2002a]; ATP + 2'-deoxyguanosine -> ADP + 2'-deoxyguanosine 5'-phosphate [Knecht 2002a, Serra 2014, Chen 2017]; ATP + dideoxycytidine -> ADP + dideoxycytidine 5'-phosphate (wild-type enzyme: low activity) [Knecht 2002a]; ATP + thymidine -> ADP + thymidine 5'-phosphate (wild-type enzyme: preferred substrate) [Knecht 2002a]; amino acid residues responsible for substrate specificity are V84, M88, and A110, wild-type enzyme shows broad substrate specificity preferring pyrimidines to purines, substrate specificities of wild-type and mutant enzymes, overview [Knecht 2002a]
Substrates and products in Drosophila melanogaster: ATP + 2',2'-difluorodeoxycytidine -> ADP + 2',2'-difluorodeoxycytidine 5'-phosphate [Solaroli 2003]; ATP + 2'-deoxyguanosine -> ADP + 2'-deoxyguanosine 5'-phosphate (poor substrate for the wild-type enzyme) [Solaroli 2003]; ATP + 2'-deoxythymidine -> ADP + 2'-deoxythymidine 5'-phosphate [Solaroli 2003, Egeblad-Welin 2007, Gerth 2007, Jiang 2015]; ATP + 2-chlorodeoxyadenosine -> ADP + 2-chlorodeoxyadenosine 5'-phosphate [Solaroli 2003]; substrate specificities of wild-type and mutant enzymes, overview, no or poor activity with ganciclovir [Solaroli 2003]; ATP + 2'-deoxythymidine -> ADP + 2'-deoxythymidine 5'-phosphate (substrate binding structure of mutant N64D) [Welin 2005]; ATP + 3'-azido-2',3'-didehydro-3'-deoxythymidine -> ADP + 3'-azido-2',3'-didehydro-3'-deoxythymidine 5'-phosphate [Welin 2005]; ATP + aciclovir -> ADP + aciclovir phosphate [Welin 2005]; enzyme shows broad substrate specificity involving V84, M88, and A110 [Piskur 2004]; substrate specificity [Knecht 2002b]; the enzyme shows broad substrate specificity probably due to a wide substrate binding cleft [Johansson 2001]; 2'-deoxy-2'-fluoroadenosine 3'-triphosphate + 2'-deoxyadenosine -> 2'-deoxy-2'-fluoroadenosine 3'-diphosphate + 2'-deoxyadenosine 5'-phosphate (low activity) [Krawiec 2003b]; adenosine-2'-deoxy-2'-fluoro-3'-triphosphate + 2'-deoxycytidine -> adenosine-2'-deoxy-2'-fluoro-3'-diphosphate + 2'-deoxycytidine 5'-phosphate (low activity) [Krawiec 2003b]; adenosine-2'-deoxy-3'-triphosphate + 2'-deoxyadenosine -> adenosine-2'-deoxy-3'-diphosphate + 2'-deoxyadenosine 5'-phosphate (low activity) [Krawiec 2003b]; adenosine-2'-deoxy-3'-triphosphate + 2'-deoxycytidine -> adenosine-2'-deoxy-3'-diphosphate + 2'-deoxycytidine 5'-phosphate (low activity) [Krawiec 2003b]; adenosine-3'-deoxy-2'-triphosphate + 2'-deoxyadenosine -> adenosine-3'-deoxy-2'-diphosphate + 2'-deoxyadenosine 5'-phosphate (low activity) [Krawiec 2003b]; adenosine-3'-deoxy-2'-triphosphate + 2'-deoxycytidine -> adenosine-3'-deoxy-2'-diphosphate + 2'-deoxycytidine 5'-phosphate (low activity) [Krawiec 2003b]; adenosine-3'-deoxy-3'-fluoro-2'-triphosphate + 2'-deoxycytidine -> adenosine-3'-deoxy-3'-fluoro-2'-diphosphate + 2'-deoxycytidine 5'-phosphate (low activity) [Krawiec 2003b]; no activity with adenosine-3'-deoxy-3'-fluoroxylo-2'-triphosphate and adenosine-2'-deoxy-3'-fluoroara-3'-triphosphate as phosphate donors [Krawiec 2003b]; ATP + 1-beta-D-arabinofuranosylguanine -> ADP + 1-beta-D-arabinofuranosylguanine 5'-phosphate (poor substrate for the wild-type enzyme but moderate activity with N-terminally truncated mutants M88R and V84A/M88R) [Solaroli 2004]
Substrates and products in Drosophila melanogaster: ATP + 2',2'-difluorodeoxycytidine -> ADP + 2',2'-difluorodeoxycytidine 5'-phosphate (best substrate for the N-terminally truncated mutant M88R) [Solaroli 2004]; ATP + 2',2'-difluorodeoxyguanosine -> ADP + 2',2'-difluorodeoxyguanosine 5'-phosphate (poor substrate for the wild-type enzyme but moderate activity with N-terminally truncated mutants M88R and V84A/M88R) [Solaroli 2004]; ATP + 2'-deoxyadenosine -> ADP + 2'-deoxyadenosine 5'-phosphate (best substrate for the N-terminally truncated mutant V84A/M88R) [Solaroli 2004]; ATP + 2'-deoxyguanosine -> ADP + 2'-deoxyguanosine 5'-phosphate (poor substrate for the wild-type enzyme but moderate activity with N-terminally truncated mutants M88R and V84A/M88R) [Solaroli 2004]; ATP + 2'-deoxythymidine -> ADP + 2'-deoxythymidine 5'-phosphate (best substrate for the wild-type enzyme) [Solaroli 2004]; ATP + 9-beta-D-arabinofuranosyladenine -> ADP + 9-beta-D-arabinofuranosyladenine 5'-phosphate (poor substrate for the wild-type enzyme but moderate activity with N-terminally truncated mutants M88R and V84A/M88R) [Solaroli 2004]; ATP + E-5-(2-bromovinyl)-2'-deoxyuridine -> ADP + E-5-(2-bromovinyl)-2'-deoxyuridine 5'-phosphate [Solaroli 2004]; ATP + ganciclovir -> ADP + ganciclovir phosphate (poor substrate for the wild-type enzyme but moderate activity with N-terminally truncated mutants M88R and V84A/M88R) [Solaroli 2004]; ATP + 1-(beta-D-arabinofuranosyl)-cytosine -> ADP + 1-(beta-D-arabinofuranosyl)-cytosine 5'-phosphate [Egeblad-Welin 2007]; ATP + 1-(beta-D-arabinofuranosyl)-thymine -> ADP + 1-(beta-D-arabinofuranosyl)-thymine 5'-phosphate [Egeblad-Welin 2007]; ATP + 5-(E)-(2-bromvinyl)-2'-deoxyuridine -> ADP + 5-(E)-(2-bromvinyl)-2'-deoxyuridine 5'-phosphate [Egeblad-Welin 2007]; 2',3'-didehydro-3'-deoxythymidine + ATP -> 2',3'-didehydro-3'-deoxythymidine 5'-phosphate + ADP [Gerth 2007]; transient expression of Drosophila melanogaster deoxynucleoside kinase gene in HeLa cells enhances cytotoxicity of nucleoside analogs [Kamiya 2006]; ATP + 2'-deoxy-2',2'-difluorocytidine -> ADP + difluorodeoxycytidine 5'-phosphate (2'-deoxy-2',2'-difluorocytidine is gemcitabine, dNK is an activator of gemcitabine) [Knecht 2009]; ATP + 2'-deoxynucleoside -> ADP + 2'-deoxynucleoside 5'-phosphate (dNK has a significant preference for pyrimidine deoxynucleosides over purine deoxynucleosides, but it does phosphorylate deoxyadenosine and deoxyguanosine at significant rates) [Betham 2010]; ATP + 2'-deoxyinosine -> ADP + 2'-deoxyinosine 5'-phosphate [Serra 2014]
Substrates and products in Drosophila melanogaster: ATP + adenosine -> ADP + adenosine 5'-phosphate (low activity) [Serra 2014]; ATP + arabinosyl-2-fluoroadenine -> ADP + arabinosyl-2-fluoroadenine 5'-monophosphate [Serra 2014]; ATP + arabinosyladenine -> ADP + arabinosyladenine 5'-monophosphate [Serra 2014]; ATP + arabinosyluridine -> ADP + arabinosyluridine 5'-monophosphate [Serra 2014]; ATP + cytidine -> ADP + cytidine 5'-phosphate [Serra 2014]; ATP + guanosine -> ADP + guanosine 5'-phosphate (low activity) [Serra 2014]; ATP + inosine -> ADP + inosine 5'-phosphate (very low activity) [Serra 2014]; ATP + thymidine -> ADP + thymidine 5'-phosphate [Serra 2014, Sun 2018]; ATP + uridine -> ADP + uridine 5'-phosphate (very low activity) [Serra 2014]; enzyme DmdNK is able to phosphorylate all four natural 2'-deoxyribonucleosides with high efficiency, it shows broad specificity and high turnover towards the naturally occurring 2'-deoxyribonucleosides and a similar broad specificity towards nucleoside analogues used in chemotherapy, substrate specificity towards natural and non-natural nucleosides, overview [Serra 2014]; ATP + 2'-deoxyribonucleoside -> ADP + 2'-deoxyribonucleoside 5'-phosphate [Kamiya 2016]; ATP + 2-hydroxy-2'-deoxyadenosine preferred substrate for enzyme mutant 4; products: ADP + 2-hydroxy-2'-deoxyadenosine 5'-monophosphate [Kamiya 2016]; ATP + 2'-deoxyadenosine -> ADP + 2'-deoxyadenosine 5'-phosphate (1% of the activity with 2'-deoxythymidine) [Slot Christiansen 2015]; ATP + 2'-deoxycytidine -> ADP + 2'-deoxycytidine 5'-phosphate (88% of the activity with 2'-deoxythymidine) [Slot Christiansen 2015]; ATP + 2'-deoxyguanosine -> ADP + 2'-deoxyguanosine 5'-phosphate (0.2% of the activity with 2'-deoxythymidine) [Slot Christiansen 2015]; ATP + 2'-deoxythymidine -> ADP + 2'-deoxythymidine 5'-phosphate (best substrate) [Slot Christiansen 2015]; substrate binding of non-TK1-like dNKs, overview [Slot Christiansen 2015]; Dm-dNK phosphorylates a broad range of substrates including analogues of both purine and pyrimidine nucleosides, and exhibits a higher activity than other nucleoside kinases [Jiang 2015]; ATP + 2-amino-8-(1'-beta-D-2'-deoxyribofuranosyl)-imidazo[1,2-a]-1,3,5-triazin-4(8H)-one -> ADP + 2-amino-8-(1'-beta-D-2'-deoxyribofuranosyl)-imidazo[1,2-a]-1,3,5-triazin-4(8H)-one 5'-phosphate [Chen 2017]; ATP + 6-amino-5-nitro-3-(1'-beta-D-2'-deoxyribofuranosyl)-2(1H)-pyridone -> ADP + 6-amino-5-nitro-3-(1'-beta-D-2'-deoxyribofuranosyl)-2(1H)-pyridone 5'-phosphate [Chen 2017]
Cofactors in Drosophila melanogaster: ATP (cannot be substituted by with diphosphate, triphosphate, or polyphosphate as phosphate donors) [Krawiec 2003a]; ATP [Eriksson 2002, Knecht 2002a, Solaroli 2003, Welin 2005, Krawiec 2003b, Solaroli 2004, Knecht 2009, Betham 2010, Serra 2014, Kamiya 2016, Slot Christiansen 2015, Jiang 2015]; ATP (stabilizes the enzyme structure, binding structure, Q111 and Arg118 are involved) [Johansson 2001]; 2'-deoxy-2'-fluoroadenosine 3'-triphosphate (0.2-0.6% of the activity with ATP, dependent on the nucleoside substrate) [Krawiec 2003b]; adenosine-2'-deoxy-3'-triphosphate (0.5-1% of the activity with ATP, dependent on the nucleoside substrate) [Krawiec 2003b]; adenosine-3'-deoxy-2'-triphosphate (6-10% of the activity with ATP, dependent on the nucleoside substrate) [Krawiec 2003b]; adenosine-3'-deoxy-3'-fluoro-2'-triphosphate (0.2% of the activity with ATP and 2'deoxycytidine, no activity with 2'-deoxyadenosine) [Krawiec 2003b]
Metals and ions in Drosophila melanogaster: Mg2+ [Krawiec 2003a, Knecht 2002a, Welin 2005, Johansson 2001, Solaroli 2004]; Mg2+ (dependent on) [Eriksson 2002]; Mg2+ (required) [Serra 2014, Slot Christiansen 2015]; Mg2+ required [Kamiya 2016]
Inhibitors (-) in Drosophila melanogaster: 2'-deoxycytidine (competitive with thymidine) [Munch-Petersen 1998a, Munch-Petersen 1998b, Johansson 1999]; 2'-deoxyguanosine [Munch-Petersen 1998a]; thymidine (competitive with 2'-deoxycytidine) [Munch-Petersen 1998a, Johansson 1999]; TTP (feed-back inhibition) [Munch-Petersen 1998a]; 2'-deoxyadenosine (reaction with thymidine or 2'-deoxyguanosine) [Munch-Petersen 1998b]; 2'-deoxyguanosine (reaction with thymidine or 2'-deoxyadenosine) [Munch-Petersen 1998b]; thymidine (strong inhibitor of reaction with 2'-deoxycytidine, 2'-deoxyguanosine or 2'-deoxyadenosine) [Munch-Petersen 1998b]; (E)-5-(2-bromovinyl)-1-beta-D-arabinofuranosyluracil (IC50: 0.0277 mM for reaction with thymidine and 0.0158 mM for reaction with 2'-deoxycytidine) [Johansson 1999]; (E)-5-(2-bromovinyl)-2'-deoxyuridine (IC50: 0.00257 mM for reaction with thymidine and 0.00194 mM for reaction with 2'-deoxycytidine) [Johansson 1999]; 1-(2-deoxy-2-fluoro-beta-D-arabinofuranosyl)-5-iodouracil (IC50: 0.0163 mM for reaction with thymidine and 0.0154 mM for reaction with 2'-deoxycytidine) [Johansson 1999]; 1-beta-D-arabinofuranosylcytosine (IC50: 0.0534 mM for reaction with thymidine and 0.089 mM for reaction with 2'-deoxycytidine) [Johansson 1999]; 1-beta-D-arabinofuranosylthymidine (IC50: 0.0648 mM for reaction with thymidine and 0.0348 mM for reaction with 2'-deoxycytidine) [Johansson 1999]; 1-beta-D-arabinofuranosyluracil (IC50: 0.057 mM for reaction with thymidine and 0.058 mM for reaction with 2'-deoxycytidine) [Johansson 1999]; 2',2'-difluorodeoxycytidine (IC50: 0.145 mM for reaction with thymidine and 0.102 mM for reaction with 2'-deoxycytidine) [Johansson 1999]; 2',3'-dehydro-3'-deoxythymidine (IC50 for reaction with thymidine is greater than 1000 mM, IC50 for reaction with 2'-deoxycytidine is 0.805 mM) [Johansson 1999]; 2',3'-dideoxycytidine (IC50: 0.76 mM for reaction with thymidine and 0.838 mM for reaction with 2'-deoxycytidine) [Johansson 1999]; 2',3'-dideoxythymidine (IC50: 0.075 mM for reaction with thymidine and 0.0703 mM for reaction with 2'-deoxycytidine) [Johansson 1999]; 2'-deoxy-3'-thiacytidine (IC50: 0.74 mM for reaction with thymidine and 0.868 mM for reaction with 2'-deoxycytidine) [Johansson 1999]; 2'-deoxyuridine (reaction with thymidine and 2'-deoxycytidine) [Johansson 1999]; 2-chloro-2'-deoxyadenosine (IC50: 0.123 mM for reaction with thymidine and 0.12 mM for reaction with 2'-deoxycytidine) [Johansson 1999]; 3'-azido-2',3'-dideoxythymidine (IC50: 0.0419 mM for reaction with thymidine and 0.0296 mM for reaction with 2'-deoxycytidine) [Johansson 1999]
Inhibitors (-) in Drosophila melanogaster: 5-fluoro-2'-deoxyuridine (IC50: 0.0258 mM for reaction with thymidine and 0.02235 mM for reaction with 2'-deoxycytidine) [Johansson 1999]; (E)-5-(2-bromovinyl)-2'-deoxyuridine [Balzarini 2000]; (E)-5-(2-bromovinyl)-2'-deoxyuridine 5'-monophosphate (IC50: 0.0026 mM, reaction with thymidine, fusion protein with glutathione S-transferase) [Balzarini 2000]; (E)-5-(2-bromovinyl)-2'-deoxyuridine 5'-triphosphate (IC50: 0.0069 mM, reaction with thymidine, fusion protein with glutathione S-transferase. The inhibitor is efficiently metabolized to its 5'-mono-, 5'-di- and 5'-triphosphate derivatives in the insect cell culture and abundently incorporated into the insect cell DNA) [Balzarini 2000]; dTTP (IC50: 0.012 mM, reaction with thymidine, fusion protein with glutathione S-transferase) [Balzarini 2000]; multifunctional deoxynucleoside kinase of insect cells is a target for development of new highly selective insecticidial drugs [Balzarini 2000]; TTP (mutant enzyme N45D/N64D shows a decrease in feedback inhibition compared to the wild-type enzyme) [Knecht 2000]; increased cell sensitivity to nucleoside analogues E-5-(2-bromovinyl)-2'-deoxyuridine and 1-beta-D-arabinofuranosylthymine in recombinant cancer cells overexpressing the enzyme in the nucleus or cytosol [Zheng 2001]; diphosphate (competitive versus ATP) [Krawiec 2003a]; Triphosphate [Krawiec 2003a]; dTTP (competitive versus ATP inpresence of 2'-deoxythymidine as substrate, feedback inhibition, mechanism, binding structure at the active site, overview) [Mikkelsen 2003]; dTTP (competitive versus ATP, feedback inhibition) [Eriksson 2002, Knecht 2002b]; no inhibition by dNTPs other than dTTP [Eriksson 2002, Knecht 2002b]; dTTP (competitive versus ATP, feedback inhibition, binding at the active site, binding structure of mutant N64D, modelling) [Welin 2005]; EDTA [Kamiya 2016]
Ki in Drosophila melanogaster: 0.001 mM for thymidine (pH 8.0, 22°C, competitive with 2'-deoxycytidine) [Munch-Petersen 1998a, Munch-Petersen 1998b]; 0.001 mM for 2'-deoxycytidine (pH 8.0, 22°C, competitive with thymidine) [Munch-Petersen 1998a, Munch-Petersen 1998b]; 0.005 mM for TTP (pH 8.0, 22°C) [Munch-Petersen 1998a]; 0.002 mM for thymidine (pH 8.0, 22°C, reaction with 2'-deoxyadenosine) [Munch-Petersen 1998b]; 0.003 mM for thymidine (pH 8.0, 22°C, reaction with 2'-deoxyguanosine) [Munch-Petersen 1998b]; 0.02 mM for 2'-deoxyadenosine (pH 8.0, 22°C, reaction with thymidine) [Munch-Petersen 1998b]; 0.1 mM for 2'-deoxyguanosine (pH 8.0, 22°C, reaction with thymidine) [Munch-Petersen 1998b]; 0.16 mM for 2'-deoxyadenosine (pH 8.0, 22°C, reaction with 2'-deoxyguanosine) [Munch-Petersen 1998b]; 0.4 mM for 2'-deoxyguanosine (pH 8.0, 22°C, reaction with 2'-deoxyadenosine) [Munch-Petersen 1998b]; 0.00066 mM for (E)-5-(2-bromovinyl)-2'-deoxyuridine (pH 7.6, 30°C, reaction with thymidine, fusion protein with glutathione S-transferase) [Balzarini 2000]; 0.08 mM for diphosphate (versus ATP, with substrate 2'-deoxycytidine) [Krawiec 2003a]; 0.143 mM for Triphosphate (versus ATP, with substrate 2'-deoxycytidine) [Krawiec 2003a]; feedback inhibition kinetics [Mikkelsen 2003]; 0.0047 mM for dTTP (uncompetitive versus 2'-deoxythymidine, recombinant wild-type enzyme) [Welin 2005]; 0.0163 mM for dTTP (competitive versus ATP, recombinant wild-type enzyme) [Welin 2005]; 0.52 mM for dTTP (uncompetitive versus 2'-deoxythymidine, recombinant mutant N64D) [Welin 2005]; 0.829 mM for dTTP (competitive versus ATP, recombinant mutant N64D) [Welin 2005]; inhibition kinetics, overview [Knecht 2002b]

References:
[Munch-Petersen 1998a] Munch-Petersen, B.; Piskur, J.; Sondergaard, L. The single deoxynucleoside kinase in Drosophila melanogaster, Dm-dNK, is multifunctional and differs from the mammalian deoxynucleoside kinases (1998), Adv. Exp. Med. Biol., 431, 465-469.
[Munch-Petersen 1998b] Munch-Petersen, B.; Piskur, J.; Sondergaard, L. Four deoxynucleoside kinase activities from Drosophila melanogaster are contained within a single monomeric enzyme, a new multifunctional deoxynucleoside kinase (1998), J. Biol. Chem., 273, 3926-3931.
[Johansson 1999] Johansson, M.; van Rompay, A.R.; Degreve, B.; Balzarini, J.; Karlsson, A. Cloning and characterization of the multisubstrate deoxyribonucleoside kinase of Drosophila melanogaster (1999), J. Biol. Chem., 274, 23814-23819.
[Munch-Petersen 2000] Munch-Petersen, B.; Knecht, W.; Lenz, C.; Sondergaard, L.; Piskur, J. Functional expression of a multisubstrate deoxyribonucleoside kinase from Drosophila melanogaster and its C-terminal deletion mutants (2000), J. Biol. Chem., 275, 6673-6679.
[Balzarini 2000] Balzarini, J.; Degreve, B.; Hatse, S.; De Clercq, E.; Breuer, M.; Johansson, M.; Huybrechts, R.; Karlsson, A. The multifunctional deoxynucleoside kinase of insect cells is a target for the development of new insecticides (2000), Mol. Pharmacol., 57, 811-819.
[Knecht 2000] Knecht, W.; Munch-Petersen, B.; Piskur, J. Identification of residues involved in the specificity and regulation of the highly efficient multisubstrate deoxyribonucleoside kinase from Drosophila melanogaster (2000), J. Mol. Biol., 301, 827-837.
[Zheng 2001] Zheng, X.; Johansson, M.; Karlsson, A. Nucleoside analog cytotoxicity and bystander cell killing of cancer cells expressing Drosophila melanogaster deoxyribonucleoside kinase in the nucleus or cytosol (2001), Biochem. Biophys. Res. Commun., 289, 229-233.
[Krawiec 2003a] Krawiec, K.; Kierdaszuk, B.; Shugar, D. Inorganic tripolyphosphate (PPP(i)) as a phosphate donor for human deoxyribonucleoside kinases (2003), Biochem. Biophys. Res. Commun., 301, 192-197.
[Mikkelsen 2003] Mikkelsen, N.E.; Johansson, K.; Karlsson, A.; Knecht, W.; Andersen, G.; Piskur, J.; Munch-Petersen, B.; Eklund, H. Structural basis for feedback inhibition of the deoxyribonucleoside salvage pathway: studies of the Drosophila deoxyribonucleoside kinase (2003), Biochemistry, 42, 5706-5712.
[Eriksson 2002] Eriksson, S.; Munch-Petersen, B.; Johansson, K.; Eklund, H. Structure and function of cellular deoxyribonucleoside kinases (2002), Cell. Mol. Life Sci., 59, 1327-1346.
[Knecht 2002a] Knecht, W.; Sandrini, M.P.; Johansson, K.; Eklund, H.; Munch-Petersen, B.; Piskur, J. A few amino acid substitutions can convert deoxyribonucleoside kinase specificity from pyrimidines to purines (2002), Embo J., 21, 1873-1880.
[Solaroli 2003] Solaroli, N.; Bjerke, M.; Amiri, M.H.; Johansson, M.; Karlsson, A. Active site mutants of Drosophila melanogaster multisubstrate deoxyribonucleoside kinase (2003), Eur. J. Biochem., 270, 2879-2884.
[Welin 2005] Welin, M.; Skovgaard, T.; Knecht, W.; Zhu, C.; Berenstein, D.; Munch-Petersen, B.; Piskur, J.; Eklund, H. Structural basis for the changed substrate specificity of Drosophila melanogaster deoxyribonucleoside kinase mutant N64D (2005), FEBS J., 272, 3733-3742.
[Piskur 2004] Piskur, J.; Sandrini, M.P.B.; Knecht, W.; Munch-Petersen, B. Animal deoxyribonucleoside kinases: 'forward' and 'retrograde' evolution of their substrate specificity (2004), FEBS Lett., 560, 3-6.
[Knecht 2002b] Knecht, W.; Petersen, G.E.; Munch-Petersen, B.; Piskur, J. Deoxyribonucleoside kinases belonging to the thymidine kinase 2 (TK2)-like group vary significantly in substrate specificity, kinetics and feed-back regulation (2002), J. Mol. Biol., 315, 529-540.
[Johansson 2001] Johansson, K.; Ramaswamy, S.; Ljungcrantz, C.; Knecht, W.; Piskur, J.; Munch-Petersen, B.; Eriksson, S.; Eklund, H. Structural basis for substrate specificities of cellular deoxyribonucleoside kinases (2001), Nat. Struct. Biol., 8, 616-620.
[Krawiec 2003b] Krawiec, K.; Kierdaszuk, B.; Kalinichenko, E.N.; Rubinova, E.B.; Mikhailopulo, I.A.; Eriksson, S.; Munch-Petersen, B.; Shugar, D. Ability of adenosine-2'(3')-deoxy-3'(2')-triphosphates and related analogues to replace ATP as phosphate donor for all human and Drosphila melanogaster deoxyribonucleoside kinases (2003), Nucleosides Nucleotides Nucleic Acids, 22, 1525-1529.
[Solaroli 2004] Solaroli, N.; Bjerke, M.; Johansson, M.; Karlsson, A. Investigation of the substrate recognition of Drosophila melanogaster nucleoside kinase by site directed mutagenesis (2004), Nucleosides Nucleotides Nucleic Acids, 23, 1527-1529.
[Jordheim 2006] Jordheim, L.P.; Galmarini, C.M.; Dumontet, C. Gemcitabine resistance due to deoxycytidine kinase deficiency can be reverted by fruitfly deoxynucleoside kinase, DmdNK, in human uterine sarcoma cells (2006), Cancer Chemother. Pharmacol., 58, 547-554.
[Legent 2006] Legent, K.; Mas, M.; Dutriaux, A.; Bertrandy, S.; Flagiello, D.; Delanoue, R.; Piskur, J.; Silber, J. In vivo analysis of Drosophila deoxyribonucleoside kinase function in cell cycle, cell survival and anti-cancer drugs resistance (2006), Cell Cycle, 5, 740-749.
[Egeblad-Welin 2007] Egeblad-Welin, L.; Sonntag, Y.; Eklund, H.; Munch-Petersen, B. Functional studies of active-site mutants from Drosophila melanogaster deoxyribonucleoside kinase. Investigations of the putative catalytic glutamate-arginine pair and of residues responsible for substrate specificity (2007), FEBS J., 274, 1542-1551.
[Knecht 2007] Knecht, W.; Rozpedowska, E.; Le Breton, C.; Willer, M.; Gojkovic, Z.; Sandrini, M.P.; Joergensen, T.; Hasholt, L.; Munch-Petersen, B.; Piskur, J. Drosophila deoxyribonucleoside kinase mutants with enhanced ability to phosphorylate purine analogs (2007), Gene Ther., 14, 1278-1286.
[Gerth 2007] Gerth, M.L.; Lutz, S. Non-homologous recombination of deoxyribonucleoside kinases from human and Drosophila melanogaster yields human-like enzymes with novel activities (2007), J. Mol. Biol., 370, 742-751.
[Solaroli 2007] Solaroli, N.; Zheng, X.; Johansson, M.; Balzarini, J.; Karlsson, A. Mitochondrial expression of the Drosophila melanogaster multisubstrate deoxyribonucleoside kinase (2007), Mol. Pharmacol., 72, 1593-1598.
[Kamiya 2006] Kamiya, H.; Ochiai, H.; Harashima, H.; Ito, M.; Matsuda, A. Transient expression of Drosophila melanogaster deoxynucleoside kinase gene enhances cytotoxicity of nucleoside analogs (2006), Nucleosides Nucleotides Nucleic Acids, 25, 553-560.
[Mikkelsen 2008] Mikkelsen, N.E.; Munch-Petersen, B.; Eklund, H. Structural studies of nucleoside analog and feedback inhibitor binding to Drosophila melanogaster multisubstrate deoxyribonucleoside kinase (2008), FEBS J., 275, 2151-2160.
[Knecht 2009] Knecht, W.; Mikkelsen, N.E.; Clausen, A.R.; Willer, M.; Eklund, H.; Gojkovic, Z.; Piskur, J. Drosophila melanogaster deoxyribonucleoside kinase activates gemcitabine (2009), Biochem. Biophys. Res. Commun., 382, 430-433.
[Betham 2010] Betham, B.; Shalhout, S.; Marquez, V.E.; Bhagwat, A.S. Use of Drosophila deoxynucleoside kinase to study mechanism of toxicity and mutagenicity of deoxycytidine analogs in Escherichia coli (2010), DNA Repair, 9, 153-160.
[Ito 2010] Ito, M.; Suda, Y.; Harashima, H.; Kamiya, H. Cytotoxic effect of Drosophila deoxynucleoside kinase gene on replicating plasmid in HeLa cells (2010), Biol. Pharm. Bull., 33, 1223-1227.
[Serra 2014] Serra, I.; Conti, S.; Piškur, J.; Clausen, A.; Munch-Petersen, B.; Terreni, M.; Ubiali, D. Immobilized Drosophila melanogaster deoxyribonucleoside kinase (DmdNK) as a high performing biocatalyst for the synthesis of purine arabinonucleotides (2014), Adv. Synth. Catal., 356, 563-570.
[Kamiya 2016] Kamiya, H.; Ito, M.; Nishi, K.; Harashima, H.; J. Biotechnol. 228, 52-57 (2016) In vivo selection of active deoxyribonucleoside kinase by a mutagenic nucleoside analog
[Slot Christiansen 2015] Slot Christiansen, L.; Munch-Petersen, B.; Knecht, W. Non-viral deoxyribonucleoside kinases - diversity and practical use (2015), J. Genet. Genomics, 42, 235-248.
[Jiang 2015] Jiang, H.; Zhao, L.; Dong, X.; He, A.; Zheng, C.; Johansson, M.; Karlsson, A.; Zheng, X. Tanshinone IIA enhances bystander cell killing of cancer cells expressing Drosophila melanogaster deoxyribonucleoside kinase in nuclei and mitochondria (2015), Oncol. Rep., 34, 1487-1493.
[Fatima 2019] Fatima, M.; Ahmed, M.; Batool, F.; Riaz, A.; Ali, M.; Munch-Petersen, B.; Mutahir, Z. Recombinant deoxyribonucleoside kinase from Drosophila melanogaster can improve gemcitabine based combined gene/chemotherapy for targeting cancer cells (2019), Bosn. J. Basic Med. Sci., 19, 342-349 .
[Sun 2018] Sun, Y.; Jiang, H.; Gu, M.; Zheng, X. Efficacy of lentivirus-mediated Drosophila melanogaster deoxyribonucleoside kinase combined with (E)-5-(2-bromovinyl)-2'-deoxyuridine or 1-beta-D-arabinofuranosylthymine therapy in human keloid fibroblasts (2018), Mol. Med. Rep., 18, 1660-1665 .
[Zhao 2020] Zhao, Y.; Jiang, H.; Gu, M.; Zu, C.; Zheng, X. Gemcitabine resistance in triple-negative breast cancer cells can be reverted by Drosophila melanogaster deoxyribonucleoside kinase in the nucleus or cytosol (2020), Oncol. Lett., 20, 247 .
[Chen 2017] Chen, F.; Zhang, Y.; Daugherty, A.B.; Yang, Z.; Shaw, R.; Dong, M.; Lutz, S.; Benner, S.A. Biological phosphorylation of an unnatural base pair (UBP) using a Drosophila melanogaster deoxynucleoside kinase (DmdNK) mutant (2017), PLoS ONE, 12, e0174163 .